black widow spider venom
Bos taurus, Comparative Toxicogenomics Database, MeSH C038599

Black widow spider venom binds to protein:
- NRXN1 (PMID 7592578)

Interactions in context:
- Calcium promotes the reaction [black widow spider venom binds to NRXN1 protein] (PMID 7592578)
- Egtazic Acid inhibits the reaction [Calcium promotes the reaction [black widow spider venom binds to NRXN1 protein]] (PMID 7592578)
